Organism: Pseudomonas aeruginosa PAO1
Location: Cytoplasmic
General function: carbon utilization, cellular catabolic process, regulation of transcription, DNA-templated
Specific function: DNA binding, sequence-specific DNA binding transcription factor activity

Gene Ontology:
Function: DNA binding; sequence-specific DNA binding transcription factor activity
Process: carbon utilization; cellular catabolic process; regulation of transcription, DNA-templated

Protein: ribose operon repressor RbsR (rbsR, PA1949)